Targets of YRR1
Saccharomyces cerevisiae S288C, Saccharomyces Genome Database

Regulator gene: YOR162C, Yrr1p

Targets (12):
- RFA1 (YAR007C), replication factor A subunit protein RFA1: microarray RNA expression level
- PRP22 (YER013W), DEAH-box ATP-dependent RNA helicase PRP22: chromatin immunoprecipitation-chip
- GTS1 (YGL181W), Gts1p: microarray RNA expression level
- RTF1 (YGL244W), RNA polymerase-associated protein: microarray RNA expression level
- TPO2 (YGR138C), spermine transporter: microarray RNA expression level
- POG1 (YIL122W), Pog1p: microarray RNA expression level
- YLR297W, uncharacterized protein: microarray RNA expression level
- PCL1 (YNL289W), Pcl1p: microarray RNA expression level
- IZH4 (YOL101C), Izh4p: microarray RNA expression level
- SOG2 (YOR353C), Sog2p: chromatin immunoprecipitation-chip
- RAD17 (YOR368W), Rad17p: chromatin immunoprecipitation-chip
- CIP1 (YPL014W), Cip1p: microarray RNA expression level
